hsa-miR-642a-5p
Homo sapiens, DIANA-TarBase

Experimentally supported targets (10):
- NSD1 (nuclear receptor binding SET domain protein 1)
- PCF11 (PCF11 cleavage and polyadenylation factor subunit)
- OLFM2 (olfactomedin 2)
- STK4 (serine/threonine kinase 4)
- ARF6 (ARF GTPase 6)
- AK2 (adenylate kinase 2)
- EEF1A1 (eukaryotic translation elongation factor 1 alpha 1)
- ETNK1 (ethanolamine kinase 1)
- DFFA (DNA fragmentation factor subunit alpha)
- CYTH1 (cytohesin 1)
